MNXR206728: reaction in the MetaNetX namespace

Reaction: monodehydro-L-ascorbate radical + 5,9-cyclo-6,8-cycloperoxy-12-hydroperoxy-(10E,14Z)-eicosadienoic acid = 8-peroxy-5Z,9E,11Z,14Z-eicosatetraenoate + L-ascorbate + O2
Not balanced or not checked.
Compounds:
- monodehydro-L-ascorbate radical (MNXM1106976; chebi:59513), C6H6O6, charge -1, SMILES [O]C1=C([O-])C(=O)O[C@@H]1[C@@H](O)CO
- 5,9-cyclo-6,8-cycloperoxy-12-hydroperoxy-(10E,14Z)-eicosadienoic acid (MNXM1560415; vmhM:CE5930), C20H31O6, charge -1, SMILES CCCCC/C=C/CC(/C=C/[C@@H]1C2CC(OO2)[C@H]1CCCC(=O)[O-])OO
- 8-peroxy-5Z,9E,11Z,14Z-eicosatetraenoate (MNXM1560413; vmhM:CE5928), C20H30O4, charge -2, SMILES CCCCC/C=C\C/C=C\C=C\C(C/C=C/CCCC(=O)[O-])O[O-]
- L-ascorbate (MNXM727871; chebi:38290), C6H7O6, charge -1, SMILES O=C1O[C@H]([C@@H](O)CO)C([O-])=C1O
- O2 (MNXM735438; chebi:15379), O2, charge 0, SMILES O=O

The same reaction in each source database:
- VMH RE3457C: O2 + L-ascorbate + 8-peroxy-5Z,9E,11Z,14Z-eicosatetraenoate => monodehydroascorbate(1-) + 5,9-cyclo-6,8-cycloperoxy-12-hydroperoxy-(10E,14Z)-eicosadienoic acid
